WRKY53 regulon
Arabidopsis thaliana, ATRM (Arabidopsis Transcriptional Regulatory Map)

Regulator gene: AT4G23810, WRKY family transcription factor

Repressed targets (1):
- WRKY53 (AT4G23810), WRKY family transcription factor: PMID 17369373
